Cystathionine gamma-synthase (STR2, YJR130C, UniProt P47164); also called O-succinylhomoserine (thiol)-lyase, Sulfur transfer protein 2

Organism: Saccharomyces cerevisiae S288C
EC: 2.5.1.48
Location: Cytoplasm. Nucleus
General function: Involved in pyridoxal phosphate binding
Specific function: O(4)-succinyl-L-homoserine + L-cysteine = L- cystathionine + succinate

Pathways
Selenocompound metabolism (PW002472); Sulfur metabolism (PW002483); Cysteine and methionine metabolism (ec00270); Selenocompound metabolism (ec00450); Sulfur metabolism (ec00920)

Metabolites
L-Cysteine; Acetic acid; O-Acetyl-L-homoserine; L-Cystathionine; Succinic acid; hydron; O-Succinyl-L-homoserine; Selenocysteine; Selenocystathionine; Acetylhomoserine

Gene Ontology
Function: cofactor binding; pyridoxal phosphate binding; catalytic activity; binding
Process: metabolic process; cellular metabolic process; cellular amino acid and derivative metabolic process; cellular amino acid metabolic process

References
PMID 8641269, PMID 17322287, PMID 10821189, PMID 14562095, PMID 14562106